Target: mitogen-activated protein kinase kinase kinase 1
Class: enzyme
Family: STE11 family
Genes: human MAP3K1; mouse Map3k1; rat Map3k1

Ligands:
E6201 (inhibitor, inhibition; pIC50 7.5; human; PMID 19684251)